alpha-D-Galactosyl-(1,1')-sn-glycerol 3-phosphate
KEGG compound C04703
Also called: 1-O-alpha-D-Galactosyl-sn-glycerol 3-phosphate

Properties
* Formula: C9H19O11P
* Exact mass: 334.0665
* Mol weight: 334.2143

Reactions
* UDP-alpha-D-galactose + sn-Glycerol 3-phosphate <=> UDP + alpha-D-Galactosyl-(1,1')-sn-glycerol 3-phosphate (R00854, EC 2.4.1.96)

Cross-references
* PubChem: 7278
* ChEBI: 17954
* NIKKAJI: J2.753.048F
